Reaction: PMF (MNXM01) [side 1] + L-lysine (MNXM1364268) [side 1] = PMF (MNXM01) [side 2] + L-lysine (MNXM1364268) [side 2]
Mass and charge balanced. Transport between compartments.
Compounds:
- PMF (MNXM01; mnx:PMF), H, charge 1, SMILES [H+]
- L-lysine (MNXM1364268; chebi:32551), C6H15N2O2, charge 1, SMILES [NH3+]CCCC[C@H]([NH3+])C(=O)[O-]

The same reaction in each source database:
- BiGG: H+ [mitochondrion] + L-Lysine [mitochondrion] = H+ [cytosol] + L-Lysine [cytosol]
- BiGG: H+ [cytosol] + L-Lysine [cytosol] = H+ [periplasm] + L-Lysine [periplasm]
- BiGG: H+ [cytosol] + L-Lysine [cytosol] = H+ [extracellular] + L-Lysine [extracellular]
- BiGG: H+ [cytosol] + L-Lysine [cytosol] = H+ [chloroplast] + L-Lysine [chloroplast]
- MetaCyc: H+ [outside] + L-lysine [outside] <=> H+ [inside] + L-lysine [inside]
- Rhea: L-lysine(out) + H(+)(out) = L-lysine(in) + H(+)(in)
- ModelSEED: L-Lysine [outside] + H+ [outside] = L-Lysine [inside] + H+ [inside]
- ModelSEED: L-Lysine [inside] + H+ [inside] = L-Lysine [outside] + H+ [outside]
- VMH: h [extracellular] + L-lysine [extracellular] => h [cytosol] + L-lysine [cytosol]
- VMH: h [periplasm] + L-lysine [periplasm] => h [cytosol] + L-lysine [cytosol]

Names: Lysine mitochondrial transport via proton symport; L-lysine transport in via proton symport (periplasm); L lysine reversible transport via proton symport; Amino acid transporter (Lys-L), chloroplast; L-lysine:proton symport; TRANS-RXN-58.cp; General amino-acid permease GAP1; L-lysine reversible transport via proton symport; L-lysine transport in via proton symport; L-lysinereversibletransportviaprotonsymport; Lysine transport via proton symport; lysine specific permease; TRANS-RXNBWI-115637.ce.maizeexp.LYS_LYS; LYSt2m

Source identifiers: BiGG LYSt2m, BiGG LYSt2pp, BiGG LYSt2r, BiGG LYSt_h, MetaCyc TRANS-RXN-58, Rhea 28911, ModelSEED rxn08854, ModelSEED rxn09674, ModelSEED rxn09740, VMH LYSt2r, VMH LYSt2rpp
MetaNetX MNXR101266
